Pathway: selenocysteinyl-tRNA(Sec) biosynthesis
Organism: Gemmatimonas aurantiaca (strain DSM 14586 / JCM 11422 / NBRC 100505 / T-27)

Class: Aminoacyl-tRNA biosynthesis

Sub-pathway: L-seryl-tRNA(Sec) from L-serine and tRNA(Sec)
Step 1 of 1: Serine--tRNA ligase, gene serS (GAU_1543), UniProt C1A8M5, EC 6.1.1.11
  tRNA(Ser) + L-serine + ATP = L-seryl-tRNA(Ser) + AMP + diphosphate + H(+) [RHEA:12292]
  tRNA(Sec) + L-serine + ATP = L-seryl-tRNA(Sec) + AMP + diphosphate + H(+) [RHEA:42580]
  Location: Cytoplasm
  Evidence for the pathway: by sequence model
